Curated chemical-gene interactions, Comparative Toxicogenomics Database
Organism: Homo sapiens

The compound results in decreased activity of protein:
- ABCB11 (PMID 23956101)

Compound: AMG 009 (MeSH C570879)
